IL1R2: innate immunity interactions
Curated in InnateDB. Organism: Homo sapiens.

- ADAM17 physically associates with IL1R2 (physical association). pull down, epithelial cell, embryonic kidney cell line, PMID 24790088